ModelSEED biochemistry: compounds

2-methylbacteriohopane-32,33,34,35-tetrol (cpd35696): formula C36H64O4, charge 0, mass 560.899; SMILES CC(CC[C@@H](O)[C@@H](O)[C@@H](O)CO)C1CC[C@@]2(C)C1CC[C@]1(C)C2CCC2[C@@]3(C)C[C@H](C)CC(C)(C)C3CC[C@]21C; InChIKey PUIJQPKZJCMHTP-VNTKYKRPSA-N; synonyms 2-methylbacteriohopanetetrol; LMPR04000010; MetaCyc CPD-14520; reaction: S-Adenosyl-L-methionine + Methylcobalamin + 32,33,34,35-bacteriohopanetetrol <=> L-Methionine + 5'-Deoxyadenosine + cob(III)alamin + 2-methylbacteriohopane-32,33,34,35-tetrol (rxn48104)
L-seryl-L-leucine (cpd35697): formula C9H18N2O4, charge 0, mass 218.252; SMILES CC(C)C[C@H](NC(=O)[C@@H]([NH3+])CO)C(=O)[O-]; InChIKey NFDYGNFETJVMSE-BQBZGAKWSA-N; MetaCyc CPD-20387
JH B3 (cpd35698): formula C16H26O4, charge 0, mass 282.379; SMILES COC(=O)/C=C(\C)CC[C@@H]1O[C@@]1(C)CC[C@H]1OC1(C)C; InChIKey ZKZPJBPCLACUKB-ORLMQAGASA-N; synonyms juvenile hormone B3; methyl (2E,6E)-6S,7S,10R-(dioxiranyl)-3,7,11-trimethyl-2-dodecaenoate; MetaCyc CPD-17899
(2E)-2-ethylidene-3-oxobutanedioate (cpd35699): formula C6H4O5, charge -2, mass 156.095; SMILES C/C=C(/C(=O)[O-])C(=O)C(=O)[O-]; InChIKey JGVXXBLZLMUBPB-NSCUHMNNSA-L; MetaCyc CPD-14435
pivalyl-CoA (cpd35700): formula C26H40N7O17P3S, charge -4, mass 847.62; SMILES CC(C)(C)C(=O)SCCNC(=O)CCNC(=O)[C@H](O)C(C)(C)COP(=O)([O-])OP(=O)([O-])OC[C@H]1O[C@@H](n2cnc3c(N)ncnc32)[C@H](O)[C@@H]1OP(=O)([O-])[O-]; InChIKey FCMKBHDFOPWWQK-NDZSKPAWSA-J; synonyms 2,2-dimethylpropanoyl-CoA; 2,2-dimethylpropanoyl-CoA(4-); pivalyl-CoA(4-); MetaCyc CPD-19874; ChEBI 136712; reaction: pivalyl-CoA <=> Isovaleryl-CoA (rxn47078)
2-oxo-3-azaglutaric acid (cpd35702): formula C4H4NO5, charge -1, mass 147.087; SMILES O=C([O-])CNC(=[OH+])C(=O)[O-]; InChIKey BIMZLRFONYSTPT-UHFFFAOYSA-M; synonyms N-oxalylglycine; NOG; oxaloglycine; oxalylglycine; MetaCyc CPD-20893
1,4-dinitrobenzene (cpd35703): formula C6H4N2O4, charge 0, mass 168.109; SMILES O=[N+]([O-])c1ccc([N+](=O)[O-])cc1; InChIKey FYFDQJRXFWGIBS-UHFFFAOYSA-N; synonyms p-Dinitrobenzene; MetaCyc CPD-18112; ChEBI 51398; reaction: NADH + O2 + H+ + 1,4-dinitrobenzene => NAD + Nitrite + 4-Nitrocatechol (rxn44961)
(6R)-6-[(2E)-4-Oxo-6-phenyl-2-hexen-1-yl]-5,6-dihydro-2H-pyran-2-one (cpd35705): formula C17H18O3, charge 0, mass 270.327; SMILES O=C(/C=C/C[C@@H]1CC=CC(=O)O1)CCc1ccccc1; InChIKey IRHVCJVCISOATN-KZJSRBBCSA-N; synonyms (R)-rugulactone; rugulactone; MetaCyc CPD-21303
12-oxo-13-hydroxy-9(Z), 15(Z)-octadecadienoate (cpd35706): formula C18H29O4, charge -1, mass 309.425; SMILES CC/C=C\CC(O)C(=O)C/C=C\CCCCCCCC(=O)[O-]; InChIKey CXXMQDYRBRVCTH-OOHFSOINSA-M; synonyms 12-oxo-13-hydroxy-9(Z), 15(Z)-octadecadienoic acid; 13-alpha-ketol; MetaCyc CPD-19355
7-nitrocoumarin-3-carboxylate (cpd35708): formula C10H4NO6, charge -1; SMILES O=C([O-])c1cc2ccc([N+](=O)[O-])cc2oc1=O; InChIKey DJPKHKOFYXFQRV-UHFFFAOYSA-M; MetaCyc CPD0-2577
beta-D-mannuronate (cpd35710): formula C6H9O7, charge -1, mass 193.133; SMILES O=C([O-])[C@H]1O[C@@H](O)[C@@H](O)[C@@H](O)[C@@H]1O; InChIKey AEMOLEFTQBMNLQ-SYJWYVCOSA-M; MetaCyc CPD-15205
butylphosphonate (cpd35711): formula C4H10O3P, charge -1, mass 137.095; SMILES CCCCP(=O)([O-])O; InChIKey UOKRBSXOBUKDGE-UHFFFAOYSA-M; synonyms butylphosphonic acid; MetaCyc CPD-19548
Coalpha-[alpha-(aden-7-yl)]-Cobeta-methylcobamide (cpd35715): formula C59H86CoN16O14P, charge 0, mass 1333.331; SMILES CC1=C2[N+]3=C(C=C4[N+]5=C(C(C)=C6[N]7[C@@H]8[C@H](CC(N)=O)[C@]6(C)CCC(=O)NC[C@H](C)OP(=O)([O-])O[C@H]6[C@@H](O)[C@H](O[C@@H]6CO)n6c[n+](c9ncnc(N)c96)[Co-3]753([CH3])[N+]3=C1[C@@H](CCC(N)=O)[C@](C)(CC(N)=O)[C@]83C)[C@@H](CCC(N)=O)C4(C)C)[C@@H](CCC(N)=O)[C@]2(C)CC(N)=O; InChIKey MDOQFMBUCSBPPP-CGLFAOQXSA-L; MetaCyc CPD-20872
5-methoxybenzimidazolyl cyanocobamide (cpd35719): formula C62H86CoN14O15P, charge 0, mass 1357.35; SMILES COc1ccc2c(c1)[n+]1cn2[C@H]2O[C@H](CO)[C@@H](OP(=O)([O-])O[C@H](C)CNC(=O)CC[C@@]3(C)C4=C(C)C5=[N+]6C(=CC7=[N+]8C(=C(C)C9=[N+]%10[C@@](C)([C@@H]([C@@H]3CC(N)=O)[N]4[Co-3]68%101[C]#N)[C@@](C)(CC(N)=O)[C@@H]9CCC(N)=O)[C@@](C)(CC(N)=O)[C@@H]7CCC(N)=O)C(C)(C)[C@@H]5CCC(N)=O)[C@H]2O; InChIKey BRJGTZHATAOHOC-STRHOJQKSA-L; synonyms Coalpha-[alpha-(5-methoxybenzimidazolyl)]-Cobeta-cyanocobamide; MetaCyc CPD-20878
mannose-1D-myo-inositol 1-phosphate (cpd35720): formula C12H21O14P, charge -2, mass 420.263; SMILES O=P([O-])([O-])O[C@@H]1[C@H](O)[C@H](O)[C@@H](O)[C@H](O)[C@H]1OC1O[C@H](CO)[C@@H](O)[C@H](O)[C@@H]1O; InChIKey UJXBXUSHOWRLIG-JDLYWALLSA-L; synonyms (1R,2R,3R,4R,5S,6R)-2,3,4,5-tetrahydroxy-6-(D-mannopyranosyloxy)cyclohexyl phosphate; 1D-6-O-(D-mannopyranosyl)-myo-inositol 1-phosphate; Man-1-2-Ins-1-P(2-); mannosylinositol-1-phosphate; mannosylinositol-1-phosphate(2-); MetaCyc CPD-16385; ChEBI 139147; reaction: H2O + a mannosylinositol-1-phospho-N-acyl-sphingoid base <=> H+ + mannose-1D-myo-inositol 1-phosphate + an N-acyl-sphingoid base (rxn53948)
1'-hydroxy-alpha-ionylideneethanol (cpd35722): formula C15H24O2, charge 0, mass 236.353; SMILES CC1=CCCC(C)(C)[C@@]1(O)/C=C/C(C)=C\CO; InChIKey BYWCEPMOTPVMGS-BPAKEXOVSA-N; MetaCyc CPD-20090
zealexin C3 (cpd35725): formula C15H17O3, charge -1, mass 245.297; SMILES CC1(C)CCC=C(c2ccc(C(=O)[O-])cc2)[C@H]1O; InChIKey IMLJRZZCCDBCEP-CYBMUJFWSA-M; MetaCyc CPD-21269; reaction: -4-(6-hydroxy-5,5-dimethylcyclohex-1-en-1-yl)cyclohex-1-ene-1-carboxylic acid => 4 H+ + zealexin C3 (rxn45363)
chlorophyll a (phyta-2,6-dienol) (cpd35728): formula C55H70MgN4O5, charge 0, mass 890.479; SMILES C=CC1:C(C):C2:C:C3:[N]4->[Mg]56[N]:2:C:1:C:C1:C(C):C(CC):C(:C:C2:C(C):C7:C(:C(:C:4[C@@H](CCC(=O)OC/C=C(\C)CC/C=C(\C)CCC[C@H](C)CCCC(C)C)[C@@H]3C)C(C(=O)OC)C7=O):[N]:25):[N]:1~6; synonyms phyta-2,6-dienyl-chlorophyllide a; MetaCyc CPD-18900
(2S,3S)-2-amino-3-phenylbutanoate (cpd35729): formula C10H13NO2, charge 0, mass 179.218; SMILES C[C@@H](c1ccccc1)[C@H]([NH3+])C(=O)[O-]; InChIKey IRZQDMYEJPNDEN-CBAPKCEASA-N; synonyms (2S,3S)-3-methyl-L-phenylalanine; (2S,3S)-2-ammonio-3-phenylbutanoate; (2S,3S)-2-azaniumyl-3-phenylbutanoate; (2S,3S)-3-methylphenylalanine; (2S,3S)-beta-methyl-L-phenylalanine; (3S)-3-methyl-L-phenylalanine zwitterion; (betaS)-beta-methyl-L-phenylalanine zwitterion; MetaCyc CPD-15345; ChEBI 76864; reaction: 2-Oxoglutarate + (2S,3S)-2-amino-3-phenylbutanoate <=> L-Glutamate + (3S)-2-Oxo-3-phenylbutanoate (rxn46324)
4-deoxy-L-fucono-1,5-lactone (cpd35732): formula C6H10O4, charge 0, mass 146.143; SMILES C[C@H]1C[C@@H](O)[C@H](O)C(=O)O1; InChIKey OPHJVGRTNOTCFL-LMVFSUKVSA-N; MetaCyc CPD-17155
alpha-chitobiose 6'-phosphate (cpd35734): formula C12H25N2O12P, charge 0, mass 420.309; SMILES [NH3+][C@@H]1[C@@H](O)[C@H](O[C@@H]2O[C@H](COP(=O)([O-])[O-])[C@@H](O)[C@H](O)[C@H]2[NH3+])[C@@H](CO)O[C@@H]1O; InChIKey NPPBXRUFMKQFPT-APUCNYFVSA-N; MetaCyc CPD-16165; reaction: H+ [inside] + PTSH-PHOSPHORYLATED [inside] + alpha-chitobiose [outside] <=> Protein-Histidines [inside] + alpha-chitobiose 6'-phosphate [inside] (rxn41321)
lyngbyatoxin B (cpd35740): formula C27H39N3O3, charge 0, mass 453.623; SMILES C=CC(C)(CCC(O)C(=C)C)c1ccc2c3c(c[nH]c13)C[C@@H](CO)NC(=O)[C@H](C(C)C)N2C; InChIKey RLQWNZUFDRUTMZ-LERHOHMLSA-N; MetaCyc CPD-18331; reaction: NADPH + O2 + H+ + lyngbyatoxin A => H2O + NADP + lyngbyatoxin B (rxn41060)
alpha-D-perosamine (cpd35741): formula C6H14NO4, charge 1, mass 205.21; SMILES C[C@H]1O[C@H](O)[C@@H](O)[C@@H](O)[C@@H]1[NH3+]; InChIKey RJKBJEZZABBYBA-PQMKYFCFSA-O; MetaCyc CPD-15612
actinomycin C2 (cpd35743): formula C63H88N12O16, charge 0, mass 1269.459; SMILES CCC(C)[C@H]1C(=O)O[C@H](C)[C@H](NC(=O)c2ccc(C)c3oc4c(C)c(=O)c(N)c(C(=O)N[C@@H]5C(=O)N[C@H](C(C)C)C(=O)N6CCC[C@H]6C(=O)N(C)CC(=O)N(C)[C@@H](C(C)C)C(=O)O[C@@H]5C)c-4nc23)C(=O)N[C@H](C(C)C)C(=O)N2CCC[C@H]2C(=O)N(C)CC(=O)N1C; InChIKey HQWNESCGZSFTLC-ZNQLDNRDSA-N; MetaCyc CPD-18445
neoilludol (cpd35744): formula C15H22O4, charge 0, mass 266.336; SMILES CC1(C)C[C@H]2[C@H](O)C(CO)=C3C(=O)[C@@H](O)[C@]3(C)[C@H]2C1; InChIKey PAMKMSXEULAYKN-TZBUPLKMSA-N; MetaCyc CPD-20157
12-benzyl-8-hydroxy-2-[(4-hydroxyphenyl)methyl]-5,11-dihydrobenzo[f]imidazo[1,2-a]quinoxalin-3(6H)-one (cpd35745): formula C28H23N3O3, charge 0, mass 449.508; SMILES O=C1C(Cc2ccc(O)cc2)NC2=C(Cc3ccccc3)Nc3c(ccc4cc(O)ccc34)N12; InChIKey RXYZHHJSAZCXCP-UHFFFAOYSA-N; synonyms coelenterazine e; MetaCyc CPD-20229
6-(L-erythro-1,2-dihydroxypropyl)-lumazine (cpd35746): formula C9H12N4O4, charge 0, mass 240.218; SMILES C[C@H](O)[C@H](O)c1cnc2c(n1)C(O)NC(=O)N2; InChIKey AEKCRCJCGPCCRN-PRKKPRNGSA-N; synonyms biolumazine; MetaCyc CPD-15310
dimethyldioctadecylammonium (cpd35750): formula C38H80N, charge 1, mass 551.057; SMILES CCCCCCCCCCCCCCCCCC[N+](C)(C)CCCCCCCCCCCCCCCCCC; InChIKey OGQYPPBGSLZBEG-UHFFFAOYSA-N; MetaCyc CPD0-2630
Mordant Orange 1 (cpd35753): formula C13H10N3O5, charge -1, mass 288.239; SMILES O=C([O-])c1cc(NNc2ccc([N+](=O)[O-])cc2)ccc1O; InChIKey JMZOPOZTLOZBSW-UHFFFAOYSA-M; MetaCyc CPD-21052
2-acetamido-2,6-dideoxy-beta-L-talose (cpd35754): formula C8H15NO5, charge 0, mass 205.21; SMILES CC(=O)N[C@@H]1[C@H](O)[C@H](O)[C@H](C)O[C@@H]1O; InChIKey XOCCAGJZGBCJME-JVEFNUALSA-N; synonyms N-acetyl-beta-L-pneumosamine; MetaCyc CPD-15698
6-bromo-4-cyclohexene-1,2,3-triol (cpd35757): formula C6H9BrO3, charge 0, mass 209.039; SMILES OC1C=CC(Br)C(O)C1O; InChIKey SUCAFEYLYXXTPF-UHFFFAOYSA-N; synonyms bromoconduritol; MetaCyc CPD-20276
2-[3-(2-methyl-1-oxopyrrolo[1,2-a]pyrazin-3-yl)propyl]guanidine (cpd35758): formula C12H18N5O, charge 1, mass 248.307; SMILES Cn1c(CCC[NH+]=C(N)N)cn2cccc2c1=O; InChIKey GQWWGRUJOCIUKI-UHFFFAOYSA-O; synonyms peramine; MetaCyc CPD-17338; reaction: 2 ATP + S-Adenosyl-L-methionine + L-Arginine + 1-Pyrroline-5-carboxylate => H2O + 2 PPi + 2 AMP + S-Adenosyl-homocysteine + 2 H+ + 2-[3-(2-methyl-1-oxopyrrolo[1,2-a]pyrazin-3-yl)propyl]guanidine (rxn46402)
beta-hexaprene (cpd35759): formula C30H48, charge 0, mass 408.709; SMILES C=CC(=C)CC/C=C(\C)CC/C=C(\C)CC/C=C(\C)CC/C=C(\C)CCC=C(C)C; InChIKey HVNMFMZGDPZXND-ICZYJQKRSA-N; synonyms (6E,10E,14E,18E)-7,11,15,19,23-pentamethyl-3-methylidenetetracosa-1,6,10,14,18,22-hexaene; MetaCyc CPD-20442; ChEBI 138227; reaction: all-trans-Hexaprenyl diphosphate => PPi + beta-hexaprene (rxn47652)
5,10-methenyl-H4PteGlu2 (cpd35761): formula C25H26N8O9, charge -2, mass 582.529; SMILES Nc1nc2c(c(=O)[nH]1)N1C=[N+](c3ccc(C(=O)N[C@@H](CCC(=O)N[C@@H](CCC(=O)[O-])C(=O)[O-])C(=O)[O-])cc3)C[C@H]1CN2; InChIKey JKLICWVUHVABNZ-PMPSAXMXSA-L; synonyms 5,10-methenyl-THF di-L-glutamate; 5,10-methenyl-tetrahydrofolate di-L-glutamate; CH-THF di-L-glutamate; N5-N10-CH-THF di-L-glutamate; N5-N10-methenyltetrahydrofolate di-L-glutamate; anhydroleucovorin di-L-glutamate; methenyl-H4F di-L-glutamate; methenyl-THF di-L-glutamate; MetaCyc CPD-17111
(+)-perillate (cpd35762): formula C10H13O2, charge -1, mass 165.211; SMILES C=C(C)[C@H]1CC=C(C(=O)[O-])CC1; InChIKey CDSMSBUVCWHORP-QMMMGPOBSA-M; synonyms (4R)-perillate; (4R)-perillic acid; MetaCyc CPD-17085; reaction: NADH + O2 + (+)-perillyl aldehyde => H2O + NAD + (+)-perillate (rxn47847)
2-methyl-1-propyl acetate (cpd35763): formula C6H12O2, charge 0, mass 116.16; SMILES CC(=O)OCC(C)C; InChIKey GJRQTCIYDGXPES-UHFFFAOYSA-N; synonyms 2-methylpropyl acetate; 2-methylpropyl ethanoate; isobutyl ethanoate; MetaCyc CPD-19628; reaction: H2O + 2-methyl-1-propyl acetate => Acetate + H+ + Isobutyl alcohol (rxn41866)
ETH-NAD adduct (cpd35764): formula C29H33N8O15P2, charge -1, mass 795.572; SMILES CCc1cc(C(=O)c2cc[n+]([C@@H]3O[C@H](COP(=O)([O-])OP(=O)([O-])OC[C@H]4O[C@@H](n5cnc6c(N)ncnc65)[C@H](O)[C@@H]4O)[C@@H](O)[C@H]3O)cc2C(N)=O)ccn1; InChIKey VHRYXUSNKVUYLZ-QEFSYXKZSA-M; MetaCyc CPD-19993; reaction: NH3 + ETH-NAD adduct => H2O + H+ + ETH-NAD-imine adduct (rxn45132)
(3Z)-3-dodecenoic acid (cpd35765): formula C12H21O2, charge -1, mass 197.297; SMILES CCCCCCCC/C=C\CC(=O)[O-]; InChIKey XZJZNZATFHOMSJ-KTKRTIGZSA-M; synonyms (3Z)-dodec-3-enoate; MetaCyc CPD-19796